Organism: Homo sapiens

Regulation collected from pathway and interaction resources:
CSNK2A1 (Casein kinase II subunit alpha) activates [this gene product] [PhosphoSite, SIGNOR; PMID 22245969, 30232733, 32071088, 33417762]
FOXP3 (Forkhead box protein P3) regulates transcription of [this gene product] [HTRIdb; PMID 20554955]
Phosphorylation at Ser177 by CSNK2A1 [PhosphoSite, SIGNOR; PMID 22245969]
Binding partners, no direction known: ARPC3 [HPRD, SPIKE; PMID 16169070]; TP53 [HINT, Lit-BM-17; PMID 19615732, 24143256, 25499082]; UBC [BioGRID, DIP, HINT; PMID 22245969, 12938929, 17991829, 23827681, 28190767, 29576527, 30659753, 34642328, 36114200]

Intercellular roles and location: intracellular

Target: OTUD5
Identifier: Q96G74
Protein name: OTU domain-containing protein 5